MNXR172036: reaction in the MetaNetX namespace

Reaction: ADP-alpha-D-glucose (MNXM1105977) + alpha-D-galactose 1-phosphate (MNXM1364213) = alpha-D-glucose 1-phosphate (MNXM1364214) + alpha-D-galactose (MNXM1364486) + ADP (MNXM40333)
Not balanced or not checked.
Compounds:
- ADP-alpha-D-glucose (MNXM1105977; chebi:57498), C16H23N5O15P2, charge -2, SMILES NC1=NC=NC2=C1N=CN2[C@@H]1O[C@H](COP(=O)([O-])OP(=O)([O-])O[C@H]2O[C@H](CO)[C@@H](O)[C@H](O)[C@H]2O)[C@@H](O)[C@H]1O
- alpha-D-galactose 1-phosphate (MNXM1364213; chebi:58336), C6H11O9P, charge -2, SMILES O=P([O-])([O-])O[C@H]1O[C@H](CO)[C@H](O)[C@H](O)[C@H]1O
- alpha-D-glucose 1-phosphate (MNXM1364214; chebi:58601), C6H11O9P, charge -2, SMILES O=P([O-])([O-])O[C@H]1O[C@H](CO)[C@@H](O)[C@H](O)[C@H]1O
- alpha-D-galactose (MNXM1364486; chebi:28061), C6H12O6, charge 0, SMILES OC[C@H]1O[C@H](O)[C@H](O)[C@@H](O)[C@H]1O
- ADP (MNXM40333; chebi:456216), C10H12N5O10P2, charge -3, SMILES NC1=NC=NC2=C1N=CN2[C@@H]1O[C@H](COP(=O)([O-])OP(=O)([O-])[O-])[C@@H](O)[C@H]1O
EC numbers: 2.7.7

The same reaction in each source database:
- SABIO-RK 14131: ADP alpha-D-glucoside + Galactose 1-phosphate = ADP + alpha-D-Glucose 1-phosphate + Galactose
